Possible Homo sapiens genes, matched automatically to the figure's text: PDGFRB, PDGFRA, PIK3CA, PIK3CB, PIK3CD, PIK3CG, PIK3R3, PIK3R4, PIK3R5, PIK3R6, PIK3R1, PIK3R2, ARHGEF7, CBFA2T2, PPP1R13B, PPP1R12C, CUX1, SART3, AKT1, RAC1, RAC2, RAC3, RHOG, CDC42, PAK1, PAK2, PAK3, PAK4, PAK5, PAK6, WASL, ARFIP2, RHOA

Caption: PDGF-PI3K–derived pathways that affect cytoskeletal organization and cell migration. Model illustrating the signaling pathways initiated by the PDGF-R that affect actin cytoskeleton and cell migration, including the previously described p110/PI3K activity–dependent Rac pathway, which promotes lamellipodial extensions and the novel p85-PI3K regulatory subunit-triggered Cdc42 pathway. Activation of the Rac pathway triggers a number of effectors, of which Por 1, inducing lamellipodium formation, and Pak, mediating inhibition of actin stress fibers in v-Rac and v-Cdc42–expressing cells, are indicated (; ). Activation of the Cdc42 pathway also triggers a number of effectors of which, N-WASP promotes filopodia formation, and contributes to mediate the decrease in actin stress fibers and adhesion complexes induced by PDGF. Induction of both pathways control PDGF-induced cell migration on collagen.
Paper: Role of the Pi3k Regulatory Subunit in the Control of Actin Organization and Cell Migration. Concepción Jiménez, et al. J Cell Biol. 2000 Oct 16;151(2):249-262. PMC2192656, F10
Pathway figure: PDGF-PI3K–derived pathways that affect cytoskeletal organization and cell migration
